Pathway figure: Nontethering function of ER–PM tethers is part of the Δtether snf7Δ SL pathway
Paper: ESCRT-III and ER–PM contacts maintain lipid homeostasis. Jeff R. Jorgensen, et al. Mol Biol Cell. 2020 Jun 1;31(12):1302-1313. PMC7353149, F2

Caption: Nontethering function of ER–PM tethers is part of the Δtether snf7Δ SL pathway. (A) Growth assay testing artificial ER–PM tethers ability to rescue the Δtether snf7Δ SL phenotype. Tenfold serial dilutions of WT, Δtether, and Δtether snf7Δ strains expressing either an empty vector or an artificial ER–PM tether. Cells were grown overnight in SCD -leu selective media and spotted onto YPD and SCD -leu plates. (B) Growth assay testing for snf7Δ SL phenotypes in strains with a subset of ER–PM tethers deleted. Tenfold serial dilutions of Δtether snf7Δ were compared with scs2/22Δ snf7Δ and tcb1/2/3Δ snf7Δ, and spotted onto YPD and SCD plates. (C) Simplified lipid synthesis pathway. Nutrients in red boxes are absent in synthetic media. The CDP-DAG pathway is shaded in yellow, and the Kennedy pathway is shaded in green. (D) Growth curve testing the effect of choline supplementation on the Δtether snf7Δ SL growth phenotype. Culture density was detected every 20 min. Each point is the average of three biological replicates; error bars are the SD at each time point.
